MNXR148913: protopine,[reduced NADPH---hemoprotein reductase]:oxygen oxidoreductase (6-hydroxylating)

Reaction: 6-hydroxyprotopine (MNXM2955) + [Oxidized NADPH---hemoprotein reductase] (MNXM729103) + H2O (WATER) = protopine (MNXM3345) + [Reduced NADPH---hemoprotein reductase] (MNXM728239) + O2 (MNXM735438)
Not balanced or not checked.
EC numbers: 1.14.14.98 (protopine 6-monooxygenase)

The same reaction in each source database:
- KEGG R04699 (protopine,[reduced NADPH---hemoprotein reductase]:oxygen oxidoreductase (6-hydroxylating)): Protopine + [Reduced NADPH---hemoprotein reductase] + Oxygen <=> 6-Hydroxyprotopine + [Oxidized NADPH---hemoprotein reductase] + H2O
